PLPP3 (phosphatidic acid phosphatase type 2B)
Signalling relations curated in SPIKE. Organism: Homo sapiens.

Interacts with: BCL6 (Y2H) [PMID 17145710]